Increased activity, beta-2 adrenergic receptor leads to relaxation, smooth muscle
Key event relationship 1080, AOP-Wiki
Upstream event: Increased activity, beta-2 adrenergic receptor
Downstream event: relaxation, smooth muscle

Part of:
- Beta-2 adrenergic agonist activity leading to mesovarian leiomyomas in the rat and mouse (AOP 164)